vanadium-dependent nitrogenase
Rhea reaction RHEA:55540

Enzyme classification: EC 1.18.6.2, vanadium-dependent nitrogenase
Equation: N2 + 12 reduced [2Fe-2S]-[ferredoxin] + 40 ATP + 40 H2O = 3 H2 + 12 oxidized [2Fe-2S]-[ferredoxin] + 2 NH4(+) + 40 ADP + 40 phosphate + 26 H(+)
Participants:
- N2 [dinitrogen]: CHEBI:17997; formula N2, charge 0; SMILES N#N
- 12 x reduced [2Fe-2S]-[ferredoxin]: GENERIC:10001; reactive part [2Fe-2S](1+) (CHEBI:33738)
- 40 x ATP [ATP(4−)]: CHEBI:30616; formula C10H12N5O13P3, charge -4; SMILES Nc1ncnc2c1ncn2[C@@H]1O[C@H](COP(=O)([O-])OP(=O)([O-])OP(=O)([O-])[O-])[C@@H](O)[C@H]1O
- 40 x H2O [water]: CHEBI:15377; formula H2O, charge 0; SMILES O
- 3 x H2 [dihydrogen]: CHEBI:18276; formula H2, charge 0; SMILES [H][H]
- 12 x oxidized [2Fe-2S]-[ferredoxin]: GENERIC:10000; reactive part [2Fe-2S](2+) (CHEBI:33737)
- 2 x NH4(+) [ammonium]: CHEBI:28938; formula H4N, charge 1; SMILES [NH4+]
- 40 x ADP [ADP(3−)]: CHEBI:456216; formula C10H12N5O10P2, charge -3; SMILES Nc1ncnc2c1ncn2[C@@H]1O[C@H](COP(=O)([O-])OP(=O)([O-])[O-])[C@@H](O)[C@H]1O
- 40 x phosphate [hydrogenphosphate]: CHEBI:43474; formula HO4P, charge -2; SMILES O=P([O-])([O-])O
- 26 x H(+) [hydron]: CHEBI:15378; formula H, charge 1; SMILES [H+]
Reaction SMILES (left to right): N#N.S1[Fe]S[Fe+]1.S1[Fe]S[Fe+]1.S1[Fe]S[Fe+]1.S1[Fe]S[Fe+]1.S1[Fe]S[Fe+]1.S1[Fe]S[Fe+]1.S1[Fe]S[Fe+]1.S1[Fe]S[Fe+]1.S1[Fe]S[Fe+]1.S1[Fe]S[Fe+]1.S1[Fe]S[Fe+]1.S1[Fe]S[Fe+]1.NC1=NC=NC2=C1N=CN2[C@@H]1O[C@H](COP(=O)([O-])OP(=O)([O-])OP(=O)([O-])[O-])[C@@H](O)[C@H]1O.NC1=NC=NC2=C1N=CN2[C@@H]1O[C@H](COP(=O)([O-])OP(=O)([O-])OP(=O)([O-])[O-])[C@@H](O)[C@H]1O.NC1=NC=NC2=C1N=CN2[C@@H]1O[C@H](COP(=O)([O-])OP(=O)([O-])OP(=O)([O-])[O-])[C@@H](O)[C@H]1O.NC1=NC=NC2=C1N=CN2[C@@H]1O[C@H](COP(=O)([O-])OP(=O)([O-])OP(=O)([O-])[O-])[C@@H](O)[C@H]1O.NC1=NC=NC2=C1N=CN2[C@@H]1O[C@H](COP(=O)([O-])OP(=O)([O-])OP(=O)([O-])[O-])[C@@H](O)[C@H]1O.NC1=NC=NC2=C1N=CN2[C@@H]1O[C@H](COP(=O)([O-])OP(=O)([O-])OP(=O)([O-])[O-])[C@@H](O)[C@H]1O.NC1=NC=NC2=C1N=CN2[C@@H]1O[C@H](COP(=O)([O-])OP(=O)([O-])OP(=O)([O-])[O-])[C@@H](O)[C@H]1O.NC1=NC=NC2=C1N=CN2[C@@H]1O[C@H](COP(=O)([O-])OP(=O)([O-])OP(=O)([O-])[O-])[C@@H](O)[C@H]1O.NC1=NC=NC2=C1N=CN2[C@@H]1O[C@H](COP(=O)([O-])OP(=O)([O-])OP(=O)([O-])[O-])[C@@H](O)[C@H]1O.NC1=NC=NC2=C1N=CN2[C@@H]1O[C@H](COP(=O)([O-])OP(=O)([O-])OP(=O)([O-])[O-])[C@@H](O)[C@H]1O.NC1=NC=NC2=C1N=CN2[C@@H]1O[C@H](COP(=O)([O-])OP(=O)([O-])OP(=O)([O-])[O-])[C@@H](O)[C@H]1O.NC1=NC=NC2=C1N=CN2[C@@H]1O[C@H](COP(=O)([O-])OP(=O)([O-])OP(=O)([O-])[O-])[C@@H](O)[C@H]1O.NC1=NC=NC2=C1N=CN2[C@@H]1O[C@H](COP(=O)([O-])OP(=O)([O-])OP(=O)([O-])[O-])[C@@H](O)[C@H]1O.NC1=NC=NC2=C1N=CN2[C@@H]1O[C@H](COP(=O)([O-])OP(=O)([O-])OP(=O)([O-])[O-])[C@@H](O)[C@H]1O.NC1=NC=NC2=C1N=CN2[C@@H]1O[C@H](COP(=O)([O-])OP(=O)([O-])OP(=O)([O-])[O-])[C@@H](O)[C@H]1O.NC1=NC=NC2=C1N=CN2[C@@H]1O[C@H](COP(=O)([O-])OP(=O)([O-])OP(=O)([O-])[O-])[C@@H](O)[C@H]1O.NC1=NC=NC2=C1N=CN2[C@@H]1O[C@H](COP(=O)([O-])OP(=O)([O-])OP(=O)([O-])[O-])[C@@H](O)[C@H]1O.NC1=NC=NC2=C1N=CN2[C@@H]1O[C@H](COP(=O)([O-])OP(=O)([O-])OP(=O)([O-])[O-])[C@@H](O)[C@H]1O.NC1=NC=NC2=C1N=CN2[C@@H]1O[C@H](COP(=O)([O-])OP(=O)([O-])OP(=O)([O-])[O-])[C@@H](O)[C@H]1O.NC1=NC=NC2=C1N=CN2[C@@H]1O[C@H](COP(=O)([O-])OP(=O)([O-])OP(=O)([O-])[O-])[C@@H](O)[C@H]1O.NC1=NC=NC2=C1N=CN2[C@@H]1O[C@H](COP(=O)([O-])OP(=O)([O-])OP(=O)([O-])[O-])[C@@H](O)[C@H]1O.NC1=NC=NC2=C1N=CN2[C@@H]1O[C@H](COP(=O)([O-])OP(=O)([O-])OP(=O)([O-])[O-])[C@@H](O)[C@H]1O.NC1=NC=NC2=C1N=CN2[C@@H]1O[C@H](COP(=O)([O-])OP(=O)([O-])OP(=O)([O-])[O-])[C@@H](O)[C@H]1O.NC1=NC=NC2=C1N=CN2[C@@H]1O[C@H](COP(=O)([O-])OP(=O)([O-])OP(=O)([O-])[O-])[C@@H](O)[C@H]1O.NC1=NC=NC2=C1N=CN2[C@@H]1O[C@H](COP(=O)([O-])OP(=O)([O-])OP(=O)([O-])[O-])[C@@H](O)[C@H]1O.NC1=NC=NC2=C1N=CN2[C@@H]1O[C@H](COP(=O)([O-])OP(=O)([O-])OP(=O)([O-])[O-])[C@@H](O)[C@H]1O.NC1=NC=NC2=C1N=CN2[C@@H]1O[C@H](COP(=O)([O-])OP(=O)([O-])OP(=O)([O-])[O-])[C@@H](O)[C@H]1O.NC1=NC=NC2=C1N=CN2[C@@H]1O[C@H](COP(=O)([O-])OP(=O)([O-])OP(=O)([O-])[O-])[C@@H](O)[C@H]1O.NC1=NC=NC2=C1N=CN2[C@@H]1O[C@H](COP(=O)([O-])OP(=O)([O-])OP(=O)([O-])[O-])[C@@H](O)[C@H]1O.NC1=NC=NC2=C1N=CN2[C@@H]1O[C@H](COP(=O)([O-])OP(=O)([O-])OP(=O)([O-])[O-])[C@@H](O)[C@H]1O.NC1=NC=NC2=C1N=CN2[C@@H]1O[C@H](COP(=O)([O-])OP(=O)([O-])OP(=O)([O-])[O-])[C@@H](O)[C@H]1O.NC1=NC=NC2=C1N=CN2[C@@H]1O[C@H](COP(=O)([O-])OP(=O)([O-])OP(=O)([O-])[O-])[C@@H](O)[C@H]1O.NC1=NC=NC2=C1N=CN2[C@@H]1O[C@H](COP(=O)([O-])OP(=O)([O-])OP(=O)([O-])[O-])[C@@H](O)[C@H]1O.NC1=NC=NC2=C1N=CN2[C@@H]1O[C@H](COP(=O)([O-])OP(=O)([O-])OP(=O)([O-])[O-])[C@@H](O)[C@H]1O.NC1=NC=NC2=C1N=CN2[C@@H]1O[C@H](COP(=O)([O-])OP(=O)([O-])OP(=O)([O-])[O-])[C@@H](O)[C@H]1O.NC1=NC=NC2=C1N=CN2[C@@H]1O[C@H](COP(=O)([O-])OP(=O)([O-])OP(=O)([O-])[O-])[C@@H](O)[C@H]1O.NC1=NC=NC2=C1N=CN2[C@@H]1O[C@H](COP(=O)([O-])OP(=O)([O-])OP(=O)([O-])[O-])[C@@H](O)[C@H]1O.NC1=NC=NC2=C1N=CN2[C@@H]1O[C@H](COP(=O)([O-])OP(=O)([O-])OP(=O)([O-])[O-])[C@@H](O)[C@H]1O.NC1=NC=NC2=C1N=CN2[C@@H]1O[C@H](COP(=O)([O-])OP(=O)([O-])OP(=O)([O-])[O-])[C@@H](O)[C@H]1O.NC1=NC=NC2=C1N=CN2[C@@H]1O[C@H](COP(=O)([O-])OP(=O)([O-])OP(=O)([O-])[O-])[C@@H](O)[C@H]1O.[H]O[H].[H]O[H].[H]O[H].[H]O[H].[H]O[H].[H]O[H].[H]O[H].[H]O[H].[H]O[H].[H]O[H].[H]O[H].[H]O[H].[H]O[H].[H]O[H].[H]O[H].[H]O[H].[H]O[H].[H]O[H].[H]O[H].[H]O[H].[H]O[H].[H]O[H].[H]O[H].[H]O[H].[H]O[H].[H]O[H].[H]O[H].[H]O[H].[H]O[H].[H]O[H].[H]O[H].[H]O[H].[H]O[H].[H]O[H].[H]O[H].[H]O[H].[H]O[H].[H]O[H].[H]O[H].[H]O[H]>>[H][H].[H][H].[H][H].S1[Fe+]S[Fe+]1.S1[Fe+]S[Fe+]1.S1[Fe+]S[Fe+]1.S1[Fe+]S[Fe+]1.S1[Fe+]S[Fe+]1.S1[Fe+]S[Fe+]1.S1[Fe+]S[Fe+]1.S1[Fe+]S[Fe+]1.S1[Fe+]S[Fe+]1.S1[Fe+]S[Fe+]1.S1[Fe+]S[Fe+]1.S1[Fe+]S[Fe+]1.[H][N+]([H])([H])[H].[H][N+]([H])([H])[H].NC1=NC=NC2=C1N=CN2[C@@H]1O[C@H](COP(=O)([O-])OP(=O)([O-])[O-])[C@@H](O)[C@H]1O.NC1=NC=NC2=C1N=CN2[C@@H]1O[C@H](COP(=O)([O-])OP(=O)([O-])[O-])[C@@H](O)[C@H]1O.NC1=NC=NC2=C1N=CN2[C@@H]1O[C@H](COP(=O)([O-])OP(=O)([O-])[O-])[C@@H](O)[C@H]1O.NC1=NC=NC2=C1N=CN2[C@@H]1O[C@H](COP(=O)([O-])OP(=O)([O-])[O-])[C@@H](O)[C@H]1O.NC1=NC=NC2=C1N=CN2[C@@H]1O[C@H](COP(=O)([O-])OP(=O)([O-])[O-])[C@@H](O)[C@H]1O.NC1=NC=NC2=C1N=CN2[C@@H]1O[C@H](COP(=O)([O-])OP(=O)([O-])[O-])[C@@H](O)[C@H]1O.NC1=NC=NC2=C1N=CN2[C@@H]1O[C@H](COP(=O)([O-])OP(=O)([O-])[O-])[C@@H](O)[C@H]1O.NC1=NC=NC2=C1N=CN2[C@@H]1O[C@H](COP(=O)([O-])OP(=O)([O-])[O-])[C@@H](O)[C@H]1O.NC1=NC=NC2=C1N=CN2[C@@H]1O[C@H](COP(=O)([O-])OP(=O)([O-])[O-])[C@@H](O)[C@H]1O.NC1=NC=NC2=C1N=CN2[C@@H]1O[C@H](COP(=O)([O-])OP(=O)([O-])[O-])[C@@H](O)[C@H]1O.NC1=NC=NC2=C1N=CN2[C@@H]1O[C@H](COP(=O)([O-])OP(=O)([O-])[O-])[C@@H](O)[C@H]1O.NC1=NC=NC2=C1N=CN2[C@@H]1O[C@H](COP(=O)([O-])OP(=O)([O-])[O-])[C@@H](O)[C@H]1O.NC1=NC=NC2=C1N=CN2[C@@H]1O[C@H](COP(=O)([O-])OP(=O)([O-])[O-])[C@@H](O)[C@H]1O.NC1=NC=NC2=C1N=CN2[C@@H]1O[C@H](COP(=O)([O-])OP(=O)([O-])[O-])[C@@H](O)[C@H]1O.NC1=NC=NC2=C1N=CN2[C@@H]1O[C@H](COP(=O)([O-])OP(=O)([O-])[O-])[C@@H](O)[C@H]1O.NC1=NC=NC2=C1N=CN2[C@@H]1O[C@H](COP(=O)([O-])OP(=O)([O-])[O-])[C@@H](O)[C@H]1O.NC1=NC=NC2=C1N=CN2[C@@H]1O[C@H](COP(=O)([O-])OP(=O)([O-])[O-])[C@@H](O)[C@H]1O.NC1=NC=NC2=C1N=CN2[C@@H]1O[C@H](COP(=O)([O-])OP(=O)([O-])[O-])[C@@H](O)[C@H]1O.NC1=NC=NC2=C1N=CN2[C@@H]1O[C@H](COP(=O)([O-])OP(=O)([O-])[O-])[C@@H](O)[C@H]1O.NC1=NC=NC2=C1N=CN2[C@@H]1O[C@H](COP(=O)([O-])OP(=O)([O-])[O-])[C@@H](O)[C@H]1O.NC1=NC=NC2=C1N=CN2[C@@H]1O[C@H](COP(=O)([O-])OP(=O)([O-])[O-])[C@@H](O)[C@H]1O.NC1=NC=NC2=C1N=CN2[C@@H]1O[C@H](COP(=O)([O-])OP(=O)([O-])[O-])[C@@H](O)[C@H]1O.NC1=NC=NC2=C1N=CN2[C@@H]1O[C@H](COP(=O)([O-])OP(=O)([O-])[O-])[C@@H](O)[C@H]1O.NC1=NC=NC2=C1N=CN2[C@@H]1O[C@H](COP(=O)([O-])OP(=O)([O-])[O-])[C@@H](O)[C@H]1O.NC1=NC=NC2=C1N=CN2[C@@H]1O[C@H](COP(=O)([O-])OP(=O)([O-])[O-])[C@@H](O)[C@H]1O.NC1=NC=NC2=C1N=CN2[C@@H]1O[C@H](COP(=O)([O-])OP(=O)([O-])[O-])[C@@H](O)[C@H]1O.NC1=NC=NC2=C1N=CN2[C@@H]1O[C@H](COP(=O)([O-])OP(=O)([O-])[O-])[C@@H](O)[C@H]1O.NC1=NC=NC2=C1N=CN2[C@@H]1O[C@H](COP(=O)([O-])OP(=O)([O-])[O-])[C@@H](O)[C@H]1O.NC1=NC=NC2=C1N=CN2[C@@H]1O[C@H](COP(=O)([O-])OP(=O)([O-])[O-])[C@@H](O)[C@H]1O.NC1=NC=NC2=C1N=CN2[C@@H]1O[C@H](COP(=O)([O-])OP(=O)([O-])[O-])[C@@H](O)[C@H]1O.NC1=NC=NC2=C1N=CN2[C@@H]1O[C@H](COP(=O)([O-])OP(=O)([O-])[O-])[C@@H](O)[C@H]1O.NC1=NC=NC2=C1N=CN2[C@@H]1O[C@H](COP(=O)([O-])OP(=O)([O-])[O-])[C@@H](O)[C@H]1O.NC1=NC=NC2=C1N=CN2[C@@H]1O[C@H](COP(=O)([O-])OP(=O)([O-])[O-])[C@@H](O)[C@H]1O.NC1=NC=NC2=C1N=CN2[C@@H]1O[C@H](COP(=O)([O-])OP(=O)([O-])[O-])[C@@H](O)[C@H]1O.NC1=NC=NC2=C1N=CN2[C@@H]1O[C@H](COP(=O)([O-])OP(=O)([O-])[O-])[C@@H](O)[C@H]1O.NC1=NC=NC2=C1N=CN2[C@@H]1O[C@H](COP(=O)([O-])OP(=O)([O-])[O-])[C@@H](O)[C@H]1O.NC1=NC=NC2=C1N=CN2[C@@H]1O[C@H](COP(=O)([O-])OP(=O)([O-])[O-])[C@@H](O)[C@H]1O.NC1=NC=NC2=C1N=CN2[C@@H]1O[C@H](COP(=O)([O-])OP(=O)([O-])[O-])[C@@H](O)[C@H]1O.NC1=NC=NC2=C1N=CN2[C@@H]1O[C@H](COP(=O)([O-])OP(=O)([O-])[O-])[C@@H](O)[C@H]1O.NC1=NC=NC2=C1N=CN2[C@@H]1O[C@H](COP(=O)([O-])OP(=O)([O-])[O-])[C@@H](O)[C@H]1O.O=P([O-])([O-])O.O=P([O-])([O-])O.O=P([O-])([O-])O.O=P([O-])([O-])O.O=P([O-])([O-])O.O=P([O-])([O-])O.O=P([O-])([O-])O.O=P([O-])([O-])O.O=P([O-])([O-])O.O=P([O-])([O-])O.O=P([O-])([O-])O.O=P([O-])([O-])O.O=P([O-])([O-])O.O=P([O-])([O-])O.O=P([O-])([O-])O.O=P([O-])([O-])O.O=P([O-])([O-])O.O=P([O-])([O-])O.O=P([O-])([O-])O.O=P([O-])([O-])O.O=P([O-])([O-])O.O=P([O-])([O-])O.O=P([O-])([O-])O.O=P([O-])([O-])O.O=P([O-])([O-])O.O=P([O-])([O-])O.O=P([O-])([O-])O.O=P([O-])([O-])O.O=P([O-])([O-])O.O=P([O-])([O-])O.O=P([O-])([O-])O.O=P([O-])([O-])O.O=P([O-])([O-])O.O=P([O-])([O-])O.O=P([O-])([O-])O.O=P([O-])([O-])O.O=P([O-])([O-])O.O=P([O-])([O-])O.O=P([O-])([O-])O.O=P([O-])([O-])O.[H+].[H+].[H+].[H+].[H+].[H+].[H+].[H+].[H+].[H+].[H+].[H+].[H+].[H+].[H+].[H+].[H+].[H+].[H+].[H+].[H+].[H+].[H+].[H+].[H+].[H+]
Status: approved, chemically balanced.
Cross-references: MetaCyc RXN-19345; KEGG R12084

Literature: PMID:2784670, PMID:3223922, PMID:21538750, PMID:8424785, PMID:1336937, PMID:2851977
